Phenylalanine metabolism in Pseudomonas aeruginosa UCBPP-PA14
Subsystem of Pseudomonas aeruginosa PA14 (BioModels MODEL2205090001), a genome-scale metabolic model of Pseudomonas aeruginosa UCBPP-PA14. It holds 4 reactions and 6 genes.
The model assigns no subsystems; reactions are grouped by the KEGG pathway of their KEGG reaction, so a group may be only a fragment of its pathway.

1. Aldehyde dehydrogenase (phenylacetaldehyde, NAD), EC 1.2.1.5, 1.2.1.39
   H2O + Nicotinamide adenine dinucleotide + Phenylacetaldehyde ⇌ 2 H+ + Nicotinamide adenine dinucleotide - reduced + Phenylacetic acid  (cytosol)
   Genes: PA14_11190

2. 3-hydroxyadipyl-CoA dehydrogenase (NAD+), EC 1.1.1.35, 1.1.1.157
   (3S)-3-Hydroxyadipyl-CoA + Nicotinamide adenine dinucleotide ⇌ H+ + Nicotinamide adenine dinucleotide - reduced + 3-Oxoadipyl-CoA  (cytosol)
   Genes: PA14_43460 or PA14_17860

3. 3-oxoadipyl-CoA thiolase, EC 2.3.1.16, 2.3.1.174
   Coenzyme A + 3-Oxoadipyl-CoA → Acetyl-CoA + Succinyl-CoA  (cytosol)
   Genes: PA14_02790

4. Phenylalanine transaminase, EC 2.6.1.9, 2.6.1.1, 2.6.1.5, 2.6.1.57
   2-Oxoglutarate + L-Phenylalanine ⇌ L-Glutamate + Phenylpyruvate  (cytosol)
   Genes: PA14_23500 or PA14_53010

Genes: PA14_11190, PA14_43460, PA14_17860, PA14_23500, PA14_53010, PA14_02790